Organism: Homo sapiens
Source: PhosphoSitePlus regulatory sites

Modified sites with a known effect (2):
- S296 phosphorylation: KSPNIIMsDADMDWA | domain Aldedh | function: enzymatic activity, induced | PMID 28056995
- T356 phosphorylation: GNPFDSKtEQGPQVD | domain Aldedh | function: intracellular localization | process: transcription, inhibited | note: nuclear localization , ATP6V0E2 transcription decreased, regulates foam cell formation | PMID 30375985

Protein: ALDH2 (aldehyde dehydrogenase 2 family member)
Protein type: Amino Acid Metabolism - arginine and proline; Amino Acid Metabolism - histidine; Amino Acid Metabolism - lysine degradation; Amino Acid Metabolism - tryptophan; Amino Acid Metabolism - valine, leucine and isoleucine degradation; Carbohydrate Metabolism - ascorbate and aldarate; Carbohydrate Metabolism - butanoate; Carbohydrate Metabolism - glycolysis and gluconeogenesis; Carbohydrate Metabolism - propanoate; Carbohydrate Metabolism - pyruvate; EC 1.2.1.3; Lipid Metabolism - fatty acid; Lipid Metabolism - glycerolipid; Mitochondrial; Other Amino Acids Metabolism - beta-alanine; Oxidoreductase; Secondary Metabolites Metabolism - limonene and pinene degradation
UniProt: P05091
